MNXR169615: reaction in the MetaNetX namespace

Reaction: reduced [NADPH--hemoprotein reductase] (MNXM1090405) + (7Z,10Z,13Z,16Z,19Z)-docosapentaenoate (MNXM726718) + O2 (MNXM735438) = oxidized [NADPH--hemoprotein reductase] (MNXM1090406) + 10,11-epoxy-(7Z,13Z,16Z,19Z)-docosatetraenoate (MNXM163092) + H2O (WATER)
Not balanced or not checked.
Compounds:
- reduced [NADPH--hemoprotein reductase] (MNXM1090405; rheaG:11964)
- (7Z,10Z,13Z,16Z,19Z)-docosapentaenoate (MNXM726718; chebi:77224), C22H33O2, charge -1, SMILES CC/C=C\C/C=C\C/C=C\C/C=C\C/C=C\CCCCCC(=O)[O-]
- O2 (MNXM735438; chebi:15379), O2, charge 0, SMILES O=O
- oxidized [NADPH--hemoprotein reductase] (MNXM1090406; rheaG:11965)
- 10,11-epoxy-(7Z,13Z,16Z,19Z)-docosatetraenoate (MNXM163092; chebi:133938), C22H33O3, charge -1, SMILES CC/C=C\C/C=C\C/C=C\CC1OC1C/C=C\CCCCCC(=O)[O-]
- H2O (WATER; mnx:WATER), H2O, charge 0, SMILES [H]O[H]

The same reaction in each source database:
- Rhea 51108: (7Z,10Z,13Z,16Z,19Z)-docosapentaenoate + reduced [NADPH--hemoprotein reductase] + O2 = 10,11-epoxy-(7Z,13Z,16Z,19Z)-docosatetraenoate + oxidized [NADPH--hemoprotein reductase] + H2O + H(+)
